MNXR185994: reaction in the MetaNetX namespace

Reaction: kaempferol + Reduced flavin + O2 = quercetin + Flavin + H2O
Not balanced or not checked.
Compounds:
- kaempferol (MNXM1672; chebi:58573), C15H9O6, charge -1, SMILES O=C1C([O-])=C(C2=CC=C(O)C=C2)OC2=C1C(O)=CC(O)=C2
- Reduced flavin (MNXM728242; seedM:cpd21035), C12H11N4O2*, charge 0, SMILES [*]N1C2=CC(C)=C(C)C=C2NC2C(=O)NC(=O)N=C21
- O2 (MNXM735438; chebi:15379), O2, charge 0, SMILES O=O
- quercetin (MNXM620; chebi:57694), C15H9O7, charge -1, SMILES O=C1C(O)=C(C2=CC(O)=C(O)C=C2)OC2=C1C(O)=CC([O-])=C2
- Flavin (MNXM729101; seedM:cpd11630), C12H9N4O2*, charge 0, SMILES [*]N1C2=CC(C)=C(C)C=C2N=C2C(=O)NC(=O)N=C21
- H2O (WATER; mnx:WATER), H2O, charge 0, SMILES [H]O[H]

The same reaction in each source database:
- ModelSEED rxn44904: O2 + Kaempferol + Reduced flavin = H2O + H+ + Quercetin + Flavin
